A drug

[Properties]
- Formula: C14H14ClF5N4O2S
- Exact mass: 432.0446
- Mol weight: 432.80

[Efficacy]
- Antiepileptic

[Targets]
- SV2

[Pathways of the targets]
- ECM-receptor interaction (hsa04512)

Name of this drug: Padsevonil (JAN/USAN)
KEGG drug D11842

[Classification]
- Target-based classification of drugs > Transporters > Major facilitator superfamily > VNT family > SV2

[Cross-references]
- CAS: 1294000-61-5
- PDB-CCD: X3U[PDBj]
